# C4A
Organism: Homo sapiens
Modification: cleavage
Protein name: Complement C4-A

Substrates and sites (the sources may list a subunit or partner of the modifying enzyme):
C3: Arg671 [SIGNOR; PMID 31331124]; Arg748 [SIGNOR; PMID 31331124]
C5: Arg677 [SIGNOR; PMID 31331124]; Arg751 [SIGNOR; PMID 26489954, 31331124]